Pathway figure: Targeting angiogenesis in tumor endothelial cells with a combination of metformin and 2DG: The schematic illustrates the possible cellular sites of action when using a combination of metformin and 2DG in tumor endothelial cells
Paper: Treatment with a Combination of Metformin and 2-Deoxyglucose Upregulates Thrombospondin-1 in Microvascular Endothelial Cells: Implications in Anti-Angiogenic Cancer Therapy. Samson Mathews Samuel, et al. Cancers (Basel). 2019 Nov;11(11):1737. PMC6895998, Figure 11

Caption: Targeting angiogenesis in tumor endothelial cells with a combination of metformin and 2DG: The schematic illustrates the possible cellular sites of action when using a combination of metformin and 2DG in tumor endothelial cells. It is possible that metformin accumulates in the tumor endothelial cells via OCT2 and requires futher thorough investigation. A combination of 2DG (5 mM) and metformin (2 mM) causes a robust increase in the levels of anti-angiogenic TSP1, which then binds to its receptor CD36 and negatively regulates the phosphorylation of VEGFR2 at Y1175. A decrease in the levels of pVEGFR2 (Y1175), in turn, reduces the levels of phospho-Akt (S473). The combination treatment (DG and metformin) also increases the levels of phospho-Rap (S792). The increase in the levels of inhibitory pRap (S792) and decrease in pAkt (S473) subsequently decreases the levels of phospho-mTOR (S2448), resulting in the decrease in the levels of downstream phospho-4E-BP1 (T37/46) and phospho-S6 ribosomal protein (S235/236 and S240/244). The combination treatment also reduces the levels of cell-cycle-associated phospho-CycB1 (S147), CycD1 and CycD2. These molecular events associated with the combination therapy (2DG + metformin) result in translational repression, inhibition of cell migration and angiogenesis and the inhibition of cell cycle and proliferation. Further investigations are warranted to ascertain or rule out the possible role of AMPK in the effect that we have seen on the levels of phospho-Rap and inhibition of the mTOR pathway when using a combination of 2DG and metformin.
